Caption: Genomic integration map showing expression intensity of the red fluorescent protein reporter. Modules I, II, and III represent the segmented (-)-α-bisabolol synthesis pathway integrated at distinct genomic loci. Module IV comprises the heterologous genes glf and glk
Paper: Antibiotic-free high-yield (-)-α-bisabolol production in Serratia marcescens via metabolic engineering and genomic integration of mevalonate pathway genes. Wei Li, et al. Synth Syst Biotechnol. 2026 Jun;12(NA). PMC12804117, F1
Pathway figure: Genomic integration map showing expression intensity of the red fluorescent protein reporter
